DDT
Myzus persicae, Comparative Toxicogenomics Database, MeSH D003634

Interactions in context:
- PARA gene mutant form results in decreased susceptibility to DDT (PMID 10469251)
